# Cobalamin regulon

Organism: Azotobacter vinelandii AvOP
Source: RegPrecise 3
Regulator type: RNA regulatory element
Size: 11 genes in 1 operons
Method: comparative genomics reconstruction; positions are relative to the first gene's start codon

Regulated operons:
- btuB2-btuM-btuR-cbiA-bluB-cbiB-cobD-cbiP-Avin_33070-cobU-cobT-cobC-cobS. Element: CCCTGCGCGCCTCGC... at -310 (score 91.3). Genes: btuB2-btuM-btuR (Avin_33130): Outer membrane vitamin B12 receptor BtuB / Optional hypothetical component of the B12 transporter BtuM / Cob(I)alamin adenosyltransferase (EC 2.5.1.17); cbiA (Avin_33120): Cobyrinic acid A,C-diamide synthase; bluB (Avin_33110): Cobalamin biosynthesis protein BluB @ 5,6-dimethylbenzimidazole synthase, flavin destructase family; cbiB (Avin_33100): Adenosylcobinamide-phosphate synthase; cobD (Avin_33090): L-threonine 3-O-phosphate decarboxylase (EC 4.1.1.81); cbiP (Avin_33080): Cobyric acid synthase; Avin_33070: hypothetical protein; cobU (Avin_33060): Adenosylcobinamide-phosphate guanylyltransferase (EC 2.7.7.62); cobT (Avin_33050): Nicotinate-nucleotide--dimethylbenzimidazole phosphoribosyltransferase (EC 2.4.2.21); cobC (Avin_33040): Alpha-ribazole-5'-phosphate phosphatase (EC 3.1.3.73); cobS (Avin_33030): Cobalamin synthase.

Biological process: Cobalamin biosynthesis
Effector: Adenosylcobalamin
Regulator family: RF00174
Regulog: Cobalamin - Pseudomonadaceae
